A compound

Properties:
* Formula: C30H44N7O18P3S
* Exact mass: 915.1676
* Mol weight: 915.69

Reactions:
* S-Adenosyl-L-methionine + 6-Methylsalicylyl-CoA <=> S-Adenosyl-L-homocysteine + this compound (R11371, EC 2.1.1.-)

Pathways:
* Biosynthesis of enediyne antibiotics (map01059)
* Metabolic pathways (map01100)
* Biosynthesis of secondary metabolites (map01110)

Modules:
* 3,6-Dimethylsalicylyl-CoA biosynthesis, malonyl-CoA => 6-methylsalicylate => this compound (M00829)

The compound described above: 3,6-Dimethylsalicylyl-CoA
KEGG compound C21313

Cross-references:
* PubChem: 319902560
